MNXR203250: (19E)-17,18-epoxy-17-hydroxycur-19-ene N-acetyltransferase

Reaction: acetyl-CoA (MNXM1104266) + 17,18-epoxy-17-hydroxycur-19-ene (MNXM1411822) = diaboline (MNXM1411823) + CoA (MNXM727276)
Mass and charge balanced.
Compounds:
- acetyl-CoA (MNXM1104266; chebi:57288), C23H34N7O17P3S, charge -4, SMILES CC(=O)SCCNC(=O)CCNC(=O)[C@H](O)C(C)(C)COP(=O)([O-])OP(=O)([O-])OC[C@H]1O[C@@H](N2C=NC3=C2N=CN=C3N)[C@H](O)[C@@H]1OP(=O)([O-])[O-]
- 17,18-epoxy-17-hydroxycur-19-ene (MNXM1411822; chebi:231746), C19H23N2O2, charge 1, SMILES OC1OCC=C2C[NH+]3CC[C@]45C6=CC=CC=C6N[C@H]4[C@H]1[C@H]2C[C@H]35
- diaboline (MNXM1411823; chebi:231747), C21H25N2O3, charge 1, SMILES CC(=O)N1C2=CC=CC=C2[C@@]23CC[NH+]4CC5=CCOC(O)[C@@H]([C@H]12)[C@H]5C[C@H]43
- CoA (MNXM727276; chebi:57287), C21H32N7O16P3S, charge -4, SMILES CC(C)(COP(=O)([O-])OP(=O)([O-])OC[C@H]1O[C@@H](N2C=NC3=C2N=CN=C3N)[C@H](O)[C@@H]1OP(=O)([O-])[O-])[C@@H](O)C(=O)NCCC(=O)NCCS
EC numbers: 2.3.1.326 ((19E)-17,18-epoxy-17-hydroxycur-19-ene N-acetyltransferase)

The same reaction in each source database:
- Rhea 80915: 17,18-epoxy-17-hydroxycur-19-ene + acetyl-CoA = diaboline + CoA
